Kinetic measurements of one enzymatic reaction
Bos taurus: inositol-1,4-bisphosphate 1-phosphatase (EC 3.1.3.57), INPP1 (P21327). Source: Inositol polyphosphate 1-phosphatase from calf brain. Purification and inhibition by Li+, Ca2+, and Mn2+ (PMID 2824473).
  - forward direction; tissue brain; rate law Michaelis-Menten; pH 7.5, 37 °C; concentration(unknown compound) 8.6e-05 mg/ml, concentration(1D-myo-Inositol 1,3,4-trisphosphate) 5e-06 to 0.0001 M, Vmax 9.167e-05 mol s^-1 g^-1, Km(1D-myo-Inositol 1,3,4-trisphosphate) 1.99e-05 ± 2.6e-06 M
  - forward direction; tissue brain; inhibited by 1D-myo-Inositol 1,4-bisphosphate; rate law Competitive inhibition; pH 7.5, 37 °C; concentration(1D-myo-Inositol 1,4-bisphosphate) 0 to 5e-06 M, concentration(unknown compound) 8.6e-05 mg/ml, concentration(1D-myo-Inositol 1,3,4-trisphosphate) 5e-06 to 8e-05 M, Ki(1D-myo-Inositol 1,4-bisphosphate) 6.1e-06 M
  - forward direction; tissue brain; inhibited by Li+; rate law Uncompetitive inhibition; pH 7.5, 37 °C; Ki(Li+) 0.0005 to 0.001 M, concentration(unknown compound) 8.6e-05 mg/ml, concentration(1D-myo-Inositol 1,3,4-trisphosphate) 0 to 2e-05 M, concentration(Li+) 0 to 0.01 M
Mus musculus: 3'(2'),5'-bisphosphate nucleotidase (EC 3.1.3.7), Bpnt1 (Q9Z0S1). Source: Cloning and characterization of a mammalian lithium-sensitive bisphosphate 3'-nucleotidase inhibited by inositol 1,4-bisphosphate (PMID 10224133).
  - forward direction; cofactor Mg2+; rate law Michaelis-Menten; recombinant; pH 7.5, 37 °C; kcat/Km(1D-myo-Inositol 1,3,4-trisphosphate) 7.2e+04 to 8.1e+04 M^-1 s^-1, concentration(Mg2+) 0.003 M, Vmax 0.0001333 mol s^-1 g^-1, Km(1D-myo-Inositol 1,3,4-trisphosphate) 6.1e-05 to 0.0001 M, concentration(1D-myo-Inositol 1,3,4-trisphosphate) 0 to 0.00015 M

Reaction: H2O + 1D-myo-Inositol 1,3,4-trisphosphate <-> Phosphate + D-myo-Inositol 3,4-bisphosphate (SABIO-RK)